# Metiapine (USAN/INN)
KEGG drug D02672

Properties:
- Formula: C19H21N3S
- Exact mass: 323.1456
- Mol weight: 323.46

Efficacy:
- Antipsychotic

Cross-references:
- CAS: 5800-19-1
- PubChem: 17396841
- LigandBox: D02672
- NIKKAJI: J8.069A
